Reaction: Protein <=> L-Glutamyl-tRNA(Glu)
KEGG reaction R00169

[Equation]
Protein <=> L-Glutamyl-tRNA(Glu)

[Compounds]
Protein (C00017, C2H4NO2R(C2H2NOR)n)
L-Glutamyl-tRNA(Glu) (C02987, C20H28N6O13PR(C5H8O6PR)n)

[Comment]
incomplete reaction
